# Folate biosynthesis

Organism: Bacteria and Archaea
Source: COG database 2024

Orthologous groups:
- FolA: Dihydrofolate reductase (COG0262; category coenzyme transport and metabolism; PDB 1DDR)
- FolC: Folylpolyglutamate synthase/Dihydropteroate synthase (COG0285; category coenzyme transport and metabolism; PDB 1W78)
- FolP: Dihydropteroate synthase (COG0294; category coenzyme transport and metabolism; PDB 1AD1)
- FolE: GTP cyclohydrolase I (COG0302; category coenzyme transport and metabolism; PMID 19767425, 30692671; PDB 1A8R)
- NIF3: Putative GTP cyclohydrolase 1 type 2, NIF3 family (COG0327; category coenzyme transport and metabolism; PMID 24435797, 26385509; PDB 3SY1)
- FolK: 7,8-dihydro-6-hydroxymethylpterin pyrophosphokinase (folate biosynthesis) (COG0801; category coenzyme transport and metabolism; PDB 1CBK)
- FolE2: GTP cyclohydrolase FolE2 (COG1469; category coenzyme transport and metabolism; PMID 19767425; PDB 2R5R)
- FolB: Dihydroneopterin aldolase (COG1539; category coenzyme transport and metabolism; PDB 1B9L)
- PhoA: Alkaline phosphatase (COG1785; category inorganic ion transport and metabolism, general function prediction only; PDB 1AJA)
